Palustradienal (cpd19488) in ModelSEED biochemistry

formula C20H30O, charge 0, mass 286.0; SMILES CC(C)C1=CC2=C(CC1)[C@@]1(C)CCC[C@@](C)(C=O)[C@@H]1CC2; InChIKey MDWQSNIQXHNTCK-SLFFLAALSA-N

KEGG C18220; MetaCyc CPD-8716

Formed in:
- Palustradienol => 2 H+ + Palustradienal (rxn15974, EC 1.14.13.-)
- palustradiene-diol <=> H2O + Palustradienal (rxn24982)
- NADP + 1-eicosanol => NADPH + 11 H+ + Palustradienal (rxn36111, EC 1.1.1.71)
- NAD + 1-eicosanol => NADH + 11 H+ + Palustradienal (rxn36112, EC 1.1.1.71)
- NADP + Abietol <=> NADPH + H+ + Palustradienal (rxn36230, EC 1.1.1.71)
- NAD + Abietol <=> NADH + H+ + Palustradienal (rxn36231, EC 1.1.1.71)
- NADP + levopimaradienol <=> NADPH + H+ + Palustradienal (rxn36250, EC 1.1.1.71)
- NAD + levopimaradienol <=> NADH + H+ + Palustradienal (rxn36251, EC 1.1.1.71)
- NADP + neoabietadienol <=> NADPH + H+ + Palustradienal (rxn36266, EC 1.1.1.71)
- NAD + neoabietadienol <=> NADH + H+ + Palustradienal (rxn36267, EC 1.1.1.71)
- NADP + Palustradienol <=> NADPH + H+ + Palustradienal (rxn36278, EC 1.1.1.71)
- NAD + Palustradienol <=> NADH + H+ + Palustradienal (rxn36279, EC 1.1.1.71)
- NADP + Isopimaradienol => NADPH + H+ + Palustradienal (rxn36286, EC 1.1.1.71)
- NAD + Isopimaradienol => NADH + H+ + Palustradienal (rxn36287, EC 1.1.1.71)
- NADPH + 2 H+ + (5Z,7E,9E,14Z,17Z)-Eicosapentaenoate => H2O + NADP + Palustradienal (rxn36341, EC 1.2.1.5)
- NADH + 2 H+ + (5Z,7E,9E,14Z,17Z)-Eicosapentaenoate => H2O + NAD + Palustradienal (rxn36342, EC 1.2.1.5)
- NADPH + 2 H+ + Eicosapentaenoic acid => H2O + NADP + Palustradienal (rxn36355, EC 1.2.1.5)
- NADH + 2 H+ + Eicosapentaenoic acid => H2O + NAD + Palustradienal (rxn36356, EC 1.2.1.5)
- NADPH + Arachidic acid => H2O + NADP + 8 H+ + Palustradienal (rxn36369, EC 1.2.1.5)
- NADH + Arachidic acid => H2O + NAD + 8 H+ + Palustradienal (rxn36370, EC 1.2.1.5)
- NADPH + Arachidonate => H2O + NADP + Palustradienal (rxn36383, EC 1.2.1.5)
- NADH + Arachidonate => H2O + NAD + Palustradienal (rxn36384, EC 1.2.1.5)
- NADPH + Icosenoic acid => H2O + NADP + 6 H+ + Palustradienal (rxn36422, EC 1.2.1.5)
- NADH + Icosenoic acid => H2O + NAD + 6 H+ + Palustradienal (rxn36423, EC 1.2.1.5)
- NADPH + 8,11,14-Icosatrienoate => H2O + NADP + 2 H+ + Palustradienal (rxn36570, EC 1.2.1.5)
- NADH + 8,11,14-Icosatrienoate => H2O + NAD + 2 H+ + Palustradienal (rxn36571, EC 1.2.1.5)
- NADPH + eicosatetraenoate => H2O + NADP + Palustradienal (rxn36582, EC 1.2.1.5)
- NADH + eicosatetraenoate => H2O + NAD + Palustradienal (rxn36583, EC 1.2.1.5)
- NADPH + 11Z, 13Z-eicosadienoate => H2O + NADP + 4 H+ + Palustradienal (rxn36617, EC 1.2.1.5)
- NADH + 11Z, 13Z-eicosadienoate => H2O + NAD + 4 H+ + Palustradienal (rxn36618, EC 1.2.1.5)
- NADPH + 11E, 13E-eicosadienoate => H2O + NADP + 4 H+ + Palustradienal (rxn36619, EC 1.2.1.5)
- NADH + 11E, 13E-eicosadienoate => H2O + NAD + 4 H+ + Palustradienal (rxn36620, EC 1.2.1.5)
- NADPH + (11Z,13E)-eicosadienoate => H2O + NADP + 4 H+ + Palustradienal (rxn36621, EC 1.2.1.5)
- NADH + (11Z,13E)-eicosadienoate => H2O + NAD + 4 H+ + Palustradienal (rxn36622, EC 1.2.1.5)
- NADPH + (11E,13Z)-eicosadienoate => H2O + NADP + 4 H+ + Palustradienal (rxn36623, EC 1.2.1.5)
- NADH + (11E,13Z)-eicosadienoate => H2O + NAD + 4 H+ + Palustradienal (rxn36624, EC 1.2.1.5)
Consumed in:
- Palustradienal => NSC 148945 (rxn15975)
- NADPH + O2 + Palustradienal => H2O + NADP + NSC 148945 (rxn24983, EC 1.14.13.-)
- NADPH + Palustradienal => NADP + H+ + dehydroabietadienol (rxn36284, EC 1.1.1.71)
- NADH + Palustradienal => NAD + H+ + dehydroabietadienol (rxn36285, EC 1.1.1.71)